Reaction catalysed:
- tricetin + 3 S-adenosyl-L-methionine = 3',4',5'-O-trimethyltricetin + 3 S-adenosyl-L-homocysteine + 3 H(+)
Rhea reactions: tricetin + 3 S-adenosyl-L-methionine = 3',4',5'-O-trimethyltricetin + 3 S-adenosyl-L-homocysteine + 3 H(+) (RHEA:32351)

Swiss-Prot proteins (1 in 1 organisms):
- Triticum aestivum (Wheat): OMT2 (Q38J50)

This is EC 2.1.1.169, tricetin 3',4',5'-O-trimethyltransferase.
Class: Transferases (EC 2.-.-.-) > Transferring one-carbon groups (EC 2.1.-.-) > Methyltransferases (EC 2.1.1.-)
Comments:
- The enzyme from Triticum aestivum catalyzes the sequential O-methylation of tricetin via 3'-O-methyltricetin, 3',5'-O-methyltricetin to 3',4',5'-O-trimethyltricetin.
